Text mining of the figure suggests these Homo sapiens genes: C3, SPR, C1S, C2, C1R, CP, C5, C7, C6, C9
Text mining of the figure suggests these Mus musculus genes: C3, Spr, fd, cir, C2, Cp, C7, C6, C9

Caption: (A) Complement is activated by three canonical pathways known as the classical pathway (CP), lectin pathway (LP), or alternative pathway (AP). Activation of the classical pathway is controlled by the C1 complex (i.e., C1qC1r2C1s2). The pattern recognition protein C1q binds to target surfaces resulting in the autoactivation of the zymogen C1r proteases (shown here as ‘Pro-C1r’) into C1r enzymes, which then proteolytically cleave and activate C1s within the C1 complex. The lectin pathway is activated by lectin pathway-specific pattern recognition proteins in complex with mannan-binding associated serine proteases (MASPs), while the alternative pathway is constitutively activated at low levels by a spontaneous hydrolytic event known as tick-over. Both the classical and lectin pathways converge at the cleavage of C2 and C4 to generate the classical/lectin pathway C3 convertases, C4b2b. Alternative pathway activation results in the formation of C3 convertases in the form of C3bBb. C3 convertases cleave the central molecule of the cascade, C3, into C3a and C3b, resulting in an amplification loop that produces increasing quantities of surface bound C3b. At high surface concentrations of C3b, C3 convertases bind an additional C3b molecule, resulting in a switch of substrate specificity to C5. Cleavage of C5 by these C5 convertases (i.e., C4b2bC3b and C3bBbC3b) results in the release of the anaphylatoxin C5a and the formation of the pore-like lytic structure called the membrane attack complex (i.e., C5b–C9). (B) Fragment-based drug discovery schematic.
Paper: Targeting the Initiator Protease of the Classical Pathway of Complement Using Fragment-Based Drug Discovery. Blake R. Rushing, et al. Molecules. 2020 Sep;25(17):4016. PMC7504721, F1
Pathway figure: Complement is activated by three canonical pathways known as the classical pathway (CP), lectin pathway (LP), or alternative pathway (AP)
